3-hydroxy-2,2',4,4',5,6'-hexabromodiphenyl ether
Homo sapiens, Comparative Toxicogenomics Database, MeSH C000621705

Interactions in context:
- 3-hydroxy-2,2',4,4',5,6'-hexabromodiphenyl ether inhibits the reaction [Estradiol analog binds to GPER1 protein] (PMID 29790728)

Effects on cell and tissue processes:
- 3-hydroxy-2,2',4,4',5,6'-hexabromodiphenyl ether results in increased cAMP biosynthetic process, in Breast, Cell Line, Tumor (PMID 29790728)
- 4-(6-bromo-1,3-benzodioxol-5-yl)-3a,4,5,9b-3H-cyclopenta(c)quinoline inhibits the reaction [3-hydroxy-2,2',4,4',5,6'-hexabromodiphenyl ether results in increased cAMP biosynthetic process], in Breast, Cell Line, Tumor (PMID 29790728)
- 3-hydroxy-2,2',4,4',5,6'-hexabromodiphenyl ether results in increased wound healing, spreading of cells, in Breast, Cell Line, Tumor (PMID 29790728)
- 4-(6-bromo-1,3-benzodioxol-5-yl)-3a,4,5,9b-3H-cyclopenta(c)quinoline inhibits the reaction [3-hydroxy-2,2',4,4',5,6'-hexabromodiphenyl ether results in increased wound healing, spreading of cells], in Breast, Cell Line, Tumor (PMID 29790728)
